Pathway figure: The Hsp90 folding cycle
Paper: Biology of the Heat Shock Response and Protein Chaperones: Budding Yeast (Saccharomyces cerevisiae) as a Model System. Jacob Verghese, et al. Microbiol Mol Biol Rev. 2012 Jun;76(2):115-158. PMC3372250, F5
Candidate Homo sapiens genes, from OCR of the figure and alias matching: CDC37, STIL, PPT1

Caption: The Hsp90 folding cycle. Yeast proteins participating in the Hsp90 folding cycle are indicated. The complexes depicted are from known yeast protein interactions or inferred from in vitro reconstitution experiments with metazoan counterparts, as described in the text. Unfolded client proteins are indicated by the wavy blue line, and the native folded state is labeled. Kinase clients are thought to mature through a Cdc37-specific pathway (kinases), while nearly all other clients proceed through the multichaperone pathway (nonkinases). The cyclophilin homolog Cpr7 (also Cpr6 [see the text]) is a TPR domain-containing protein that competes for binding with other TPR cofactors, including the phosphatase Ppt1, shown by the dashed line.
